Type: protein
Organism: Homo sapiens

Targets:
[this protein] up-regulates ERK1/2 (protein family) (indirect). PMID 16306329
[this protein] up-regulates JAK1. PMID 23663276
[this protein] up-regulates T_cell_activation (phenotype) (indirect). PMID 32234467
[this protein] up-regulates JAK1 by binding. PMID 24710148
[this protein] up-regulates SHC1 by binding. PMID 9126968
[this protein] up-regulates the activity of [this protein] by phosphorylation at Ser661, Ser659. PMID 8511589
[this protein] up-regulates the activity of JAK2 by phosphorylation at Tyr1007, Tyr1008. PMID 9716487
[this protein] up-regulates the activity of YES1 by phosphorylation. PMID 31296870

Regulator: IL6ST
Identifier: P40189
Protein name: Interleukin-6 receptor subunit beta